MNXR190305: D-proline dehydrogenase

Reaction: AH2 + 1-pyrroline-2-carboxylate = D-proline + A
Not balanced or not checked.
Compounds:
- AH2 (MNXM1105763; chebi:17499), H4*, charge 0, SMILES [H][*]([H])([H])[H]
- 1-pyrroline-2-carboxylate (MNXM957; chebi:39785), C5H7NO2, charge 0, SMILES O=C([O-])C1=[NH+]CCC1
- D-proline (MNXM162989; chebi:57726), C5H9NO2, charge 0, SMILES O=C([O-])[C@H]1CCC[NH2+]1
- A (MNXM35; chebi:13193), H4*, charge 0, SMILES [H][*]([H])([H])[H]
EC numbers: 1.5.99.13 (D-proline dehydrogenase)

The same reaction in each source database:
- Rhea 27306: D-proline + A = 1-pyrroline-2-carboxylate + AH2
